Organism: Mus musculus

Receptors in cell-cell communication lists:
Cxcr2 (C-X-C chemokine receptor type 2): listed by Cain 2020, CellChatDB v2, CellTalkDB, Yuzwa 2016; CXCL signalling; secreted signaling; KEGG: mmu04060; PMID 10714678
Cxcr1 (C-X-C chemokine receptor type 1): listed by Cain 2020, CellChatDB v2, Yuzwa 2016; CXCL signalling; secreted signaling; KEGG: mmu04060
Ackr1 (Atypical chemokine receptor 1): listed by CellChatDB v2; CXCL signalling; secreted signaling; KEGG: mmu04060
Cxcr3 (C-X-C chemokine receptor type 3): listed by CellTalkDB; PMID 8702798

Ligand: Cxcl3
Protein name: C-X-C motif chemokine 3